Enzyme: PRKG2 (protein kinase cGMP-dependent 2)
Organism: Homo sapiens
Source: iPTMnet

Substrates (phosphorylation sites) (17):
- CASP9 (caspase 9): S196 (neXtProt); PMID 18551195
- CDC25C (cell division cycle 25C): S216 (neXtProt); PMID 18551195
- FOXO1 (forkhead box O1): S319 (neXtProt); PMID 22393355
- GRIA1 (glutamate ionotropic receptor AMPA type subunit 1): S863 (neXtProt); PMID 18031684
- GSK3B (glycogen synthase kinase 3 beta): S9 (neXtProt); PMID 18551195
- HCN2 (hyperpolarization activated cyclic nucleotide gated potassium and sodium channel 2): S668 (neXtProt); PMID 21347269
- HSPB1 (heat shock protein family B (small) member 1): S78 (SIGNOR); S82 (SIGNOR); T143 (SIGNOR); PMID 19593530
- LASP1 (LIM and SH3 protein 1): S146 (HPRD); S61 (HPRD); S146 (SIGNOR); PMID 12571245, 17287340, 18077418, 18088087, 18212344, 18669648, 20068231, 20166139
- NOS3 (nitric oxide synthase 3): S1177 (neXtProt); PMID 18551195
- PLCB3 (phospholipase C beta 3): S1105 (HPRD); S26 (HPRD); PMID 11278298, 19651622
- PLK1 (polo like kinase 1): S137 (neXtProt); PMID 18551195
- PRKG2 (protein kinase cGMP-dependent 2): S110 (neXtProt); S114 (neXtProt); S117 (neXtProt); S126 (neXtProt); S445 (neXtProt); S97 (neXtProt); PMID 12764134
- PTS (6-pyruvoyltetrahydropterin synthase): S19 (HPRD); S19 (neXtProt); S19 (SIGNOR); PMID 10531334, 20068231, 20166139, 7493990
- RPS6KA1 (ribosomal protein S6 kinase A1): S380 (neXtProt); PMID 18551195
- SOX9 (SRY-box transcription factor 9): S181 (neXtProt); PMID 15466490
- STAR (steroidogenic acute regulatory protein): S100 (neXtProt); S56 (neXtProt); S57 (neXtProt); PMID 12775716
- VASP (vasodilator stimulated phosphoprotein): S239 (neXtProt); PMID 18551195
